Candidate Homo sapiens genes, from OCR of the figure and alias matching: ALDH3A2, ADHFE1, ALDH9A1, ADH1A, ALDH7A1, ALDH5A1, ALDH1A3, ADH7, ADH6, ADH1B, ADH1C, ALDH3B1, ALDH1A2, ADH5, ALDH2, ALDH3A1, ALDH1A1, ADH4

Caption: Metabolic pathway for DEG based on previous animal studies and on the results presented in this report. Metabolites in lined boxes have been observed following administration of DEG to animals; those in dashed boxes are theoretical intermediates. Because fomepizole reduced the amount of EG in the urine, its origin is shown as coming from the aldehyde or acid intermediate, rather than from DEG itself. ALDH, aldehyde dehydrogenase. DGA is also known as oxybisacetic acid. Reprinted with permission from Reference # : Besenhofer LM, Adegboyega PA, Bartels M, et al. Inhibition of metabolism of DEG prevents target organ toxicity in rats. Toxicol Sci 2010;117(1):25–35.
Paper: Characterizing concentrations of diethylene glycol and suspected metabolites in human serum, urine, and cerebrospinal fluid samples from the Panama DEG mass poisoning. J. G. SCHIER, et al. Clin Toxicol (Phila). ;51(10):923-929. PMC4547770, F1
Pathway figure: Metabolic pathway for DEG based on previous animal studies and on the results presented in this report
